Causal activity model. Organism: Mus musculus.

1. activity of Capsl [mutant phenotype: PMID 39264149]
   is causally upstream of or within step 2 (angiogenesis) [mutant phenotype: PMID 39264149]

2. angiogenesis
   occurs in: retina [PMID 39264149]

3. activity of Capsl [mutant phenotype: PMID 39264149]
   is causally upstream of or within retina development in camera-type eye [mutant phenotype: PMID 39264149]

4. activity of Capsl [mutant phenotype: PMID 39264149]
   is causally upstream of or within endothelial cell migration [mutant phenotype: PMID 39264149]

5. activity of Capsl [mutant phenotype: PMID 39264149]
   is causally upstream of or within endothelial cell proliferation [mutant phenotype: PMID 39264149]

6. activity of Capsl [mutant phenotype: PMID 39264149]
   is causally upstream of or within step 7 (vasculogenesis) [mutant phenotype: PMID 39264149]

7. vasculogenesis
   occurs in: retina [PMID 39264149]

8. activity of Capsl [mutant phenotype: PMID 39264149]
   is causally upstream of or within gene expression [mutant phenotype: PMID 39264149]

Gene products: Capsl

Model: Capsl mouse PMID:39264149